23S rRNA pseudouridine955/2504/2580 synthase
EC 5.4.99.24
Class: Isomerases > Intramolecular transferases > Transferring other groups
Systematic name: 23S rRNA-uridine955/2504/2580 uracil mutase
Also called: RluC; pseudouridine synthase RluC

Reaction
23S rRNA uridine955/uridine2504/uridine2580 = 23S rRNA pseudouridine955/pseudouridine2504/pseudouridine2580

Substrates
23S rRNA uridine955/uridine2504/uridine2580

Products
23S rRNA pseudouridine955/pseudouridine2504/pseudouridine2580

Comment
The enzyme converts uridines at position 955, 2504 and 2580 of 23S rRNA to pseudouridines.

Orthologs
23S rRNA pseudouridine955/2504/2580 synthase (rluC, K06179): E. coli rluC

History
EC 5.4.99.24 created 2011

References
Jiang M et al. Identification of novel Escherichia coli ribosome-associated proteins using isobaric tags and multidimensional protein identification techniques. J Bacteriol 189:3434-44 (2007) PMID:17337586
Conrad J et al. The rluC gene of Escherichia coli codes for a pseudouridine synthase that is solely responsible for synthesis of pseudouridine at positions 955, 2504, and 2580 in 23 S ribosomal RNA. J Biol Chem 273:18562-6 (1998) PMID:9660827
Corollo D et al. Crystallization and characterization of a fragment of pseudouridine synthase RluC from Escherichia coli. Acta Crystallogr D Biol Crystallogr 55:302-4 (1999) PMID:10089432
Toh SM and Mankin AS. An indigenous posttranscriptional modification in the ribosomal peptidyl transferase center confers resistance to an array of protein synthesis inhibitors. J Mol Biol 380:593-7 (2008) PMID:18554609
